Caption: Comparison of the two glutamate biosynthetic pathways existing in nature. a GS–GOGAT pathway; b NADPH-dependent glutamate dehydrogenase (GDH) pathway
Paper: Enhancing poly-γ-glutamic acid production in Bacillus amyloliquefaciens by introducing the glutamate synthesis features from Corynebacterium glutamicum. Jun Feng, et al. Microb Cell Fact. 2017;16:88. PMC5440981, F1
Pathway figure: Comparison of the two glutamate biosynthetic pathways existing in nature
